(14S)-hydroperoxy-(4Z,7Z,10Z,12E,16Z,19Z)-docosahexaenoate (cpd40956) in ModelSEED biochemistry

formula C22H31O4, charge -1; SMILES CC/C=C\C/C=C\C[C@@H](/C=C/C=C\C/C=C\C/C=C\CCC(=O)[O-])OO; InChIKey OAGAUECBCOAGOL-OUKOMXQNSA-M

Synonyms: (14S)-HpDHA; (14S)-HpDHE; (4Z,7Z,10Z,12E,14S,16Z,19Z)-14-hydroperoxydocosa-4,7,10,12,16,19-hexaenoate; (4Z,7Z,10Z,12E,14S,16Z,19Z)-14-hydroperoxydocosa-4,7,10,12,16,19-hexaenoic acid; (4Z,7Z,10Z,12E,14S,16Z,19Z)-hydroperoxydocosahexaenoate; (4Z,7Z,10Z,12E,14S,16Z,19Z)-hydroperoxydocosahexaenoate(1-); (4Z,7Z,10Z,12E,14S,16Z,19Z)-hydroperoxydocosahexaenoic acid

MetaCyc CPD-25487; ChEBI 78048

Formed in:
- O2 + Docosahexaenoic acid => (14S)-hydroperoxy-(4Z,7Z,10Z,12E,16Z,19Z)-docosahexaenoate (rxn51371)
- H2O + (14S)-HDoHE => 2 GSH + H+ + (14S)-hydroperoxy-(4Z,7Z,10Z,12E,16Z,19Z)-docosahexaenoate (rxn58957)
Consumed in:
- (14S)-hydroperoxy-(4Z,7Z,10Z,12E,16Z,19Z)-docosahexaenoate => H2O + (13S,14S)-epoxy-(4Z,7Z,9E,11E,16Z,19Z)-docosahexaenoate (rxn53521)